A biochemical reaction

[Equation]
GDP-glucose + H2O <=> GDP + D-Glucose

[Compounds]
H2O (C00001, H2O)
D-Glucose (C00031, C6H12O6)
GDP (C00035, C10H15N5O11P2)
GDP-glucose (C00394, C16H25N5O16P2)

[Substrate-product pairs]
GDP / GDP-glucose (RC00005)
D-Glucose / GDP-glucose (RC00078)

The reaction described above: GDP-glucose glucohydrolase
KEGG reaction R00337

[Enzymes]
GDP-glucosidase (EC 3.2.1.42)

[Cross-references]
RHEA: 15052
